Caption: Schematic of the primary and secondary phases of hemostasis. (A) Initiation of hemostasis by an injury to a blood vessel. (B) Illustrates three phases of initiation, amplification (platelet activation happens during the initiation phase, and is probably mediated through multiple platelet signaling pathways and thrombin), and propagation triggered by extrinsic and intrinsic pathways. Extrinsic pathway is triggered by tissue factor (TF)-activated coagulation factor VII (fVIIa) and consequently TF-fVIIa complex triggers Ca++ (calcium) ion-dependent enzymatic reactions in response to injury of blood vessels composed of endothelial cells and the vessel wall. Intrinsic pathway also is initiated by contact with collagen and XII will be activated as XIIa (a = activated). When XIIa is present, factor XI will be activated. Then, XIa will activate factor IX. Also, factor Xia together with factor VIII will convert factor X into Xa. Finally, Xa will activate the Prothrombin-activator; triggering the Common Coagulation Pathway. Von Willebrand factors (vWFs) bind factor VIII, which is a key clotting protein, and it helps in forming a platelet plug during the clotting process. (C) TEG signal at the bottom shows the changes in the viscoelastic properties vs. time. Reaction time (R) represents delay time from test initiation until beginning of fibrin formation, measured as an increase in amplitude of 2 mm. The clotting time (K) is the time to clot formation, measured from the end of R until an amplitude of 20 mm is reached. The angle (a) represents the kinetic of fibrin accumulation and bonding. Maximum amplitude (MA) represents clot strength.
Paper: Technology Advancements in Blood Coagulation Measurements for Point-of-Care Diagnostic Testing. Mohammad Mohammadi Aria, et al. Front Bioeng Biotechnol. 2019;7:395. PMC6917661, F1
Pathway figure: Schematic of the primary and secondary phases of hemostasis
